Organism: Homo sapiens
Source: HGNC, locational category of intercellular communication
Parent category: secreted

Members (3):
HTN1, HTN3, STATH

Category: histatin